Reaction: acetyl-CoA (MNXM1104266) + Malonyl-acyl-carrierprotein- (MNXM731940) = CO2 (MNXM13) + CoA (MNXM727276) + acetoacetyl-[acp] (MNXM727386)
Not balanced or not checked.
Compounds:
- acetyl-CoA (MNXM1104266; chebi:57288), C23H34N7O17P3S, charge -4, SMILES CC(=O)SCCNC(=O)CCNC(=O)[C@H](O)C(C)(C)COP(=O)([O-])OP(=O)([O-])OC[C@H]1O[C@@H](N2C=NC3=C2N=CN=C3N)[C@H](O)[C@@H]1OP(=O)([O-])[O-]
- Malonyl-acyl-carrierprotein- (MNXM731940; seedM:cpd11492)
- CO2 (MNXM13; chebi:16526), CO2, charge 0, SMILES O=C=O
- CoA (MNXM727276; chebi:57287), C21H32N7O16P3S, charge -4, SMILES CC(C)(COP(=O)([O-])OP(=O)([O-])OC[C@H]1O[C@@H](N2C=NC3=C2N=CN=C3N)[C@H](O)[C@@H]1OP(=O)([O-])[O-])[C@@H](O)C(=O)NCCC(=O)NCCS
- acetoacetyl-[acp] (MNXM727386; chebi:2393), C4H5O2S*, charge 0, SMILES [*]SC(=O)CC(C)=O

The same reaction in each source database:
- ModelSEED: Acetyl-CoA + Malonyl-acyl-carrierprotein- = CoA + CO2 + Acetoacetyl-ACP

Names: FabH; 2.3.1.180-RXN.c; 3-ketoacyl-acyl carrier protein synthase III; 3-oxoacyl:ACP synthase III; KAS III; KASIII; acetyl-CoA:malonyl-[acyl-carrier protein] C-acetyltransferase (decarboxylating); acetyl-CoA:malonyl-[acyl-carrier protein] C-acyltransferase; acetyl-CoA:malonyl-[acyl-carrier-protein] C-acyltransferase; b-ketoacyl synthase; beta-ketoacyl (acyl carrier protein) synthase III; beta-ketoacyl-ACP synthase (2); beta-ketoacyl-ACP synthase III; beta-ketoacyl-ACPsynthase-2; beta-ketoacyl-[acyl-carrier-protein] synthase III; beta-ketoacyl-acyl carrier protein synthase III; beta-ketoacyl-acyl-carrier-protein synthase III
EC numbers: 2.3.1.180 (beta-ketoacyl-[acyl-carrier-protein] synthase III)
Source identifiers: ModelSEED rxn08766
MetaNetX MNXR145330
